dopachrome
Mus musculus, Comparative Toxicogenomics Database, MeSH C001123

Interactions in context:
- [POMC protein modified form results in increased activity of TYR protein] which results in increased chemical synthesis of dopachrome (PMID 26586997)
- Quercetin analog inhibits the reaction [[POMC protein modified form results in increased activity of TYR protein] which results in increased chemical synthesis of dopachrome] (PMID 26586997)
